AVPR1A (Homo sapiens): relations recorded in Comparative Toxicogenomics Database
Gene-to-gene relations here were derived automatically, often by joining two papers through a shared chemical. They need not mean that one gene acts on the other.

AVPR1A has its expression controlled by APOE [PMID 31472362].
AVPR1A is affected by 2,3,7,8-tetrachlorodibenzodioxine [PMID 11007951, 19770486, 21724226, 26290441]; Bardoxolone methyl [PMID 28790194]; CGP 52608 [PMID 28238834]; GW 7647 [PMID 31628012]; aflatoxin B1 [PMID 27153756]; argipressin [PMID 31323226]; arsenite(3-) [PMID 23974009]; benzo[a]pyrene [PMID 19770486, 22228805, 27901495, 32234424]; carmustine [PMID 15980968]; cycloheximide [PMID 11007951]; doxorubicin [PMID 28940058]; etoposide [PMID 29397400]; monobactam; progesterone [PMID 20864642, 22238285]; valproic acid [PMID 28001369].
AVPR1A is in a complex with RORA.